GPR199P (Homo sapiens): relations recorded in Comparative Toxicogenomics Database

GPR199P is affected by versicolorin A [PMID 32106047].